Relations of Homo sapiens ASGR2 in Comparative Toxicogenomics Database, through Pathway Commons

ASGR2 is affected by 2,2',4,4',5,5'-hexachlorobiphenyl [PMID 23146750]; 2,2',4,4'-Tetrabromodiphenyl ether [PMID 23146750]; Aflatoxin B2 alpha [PMID 30157460]; Arsenic [PMID 25304211]; Rosiglitazone [PMID 25572481]; aflatoxin B1 [PMID 20106945]; benzo[a]pyrene [PMID 21839799, 27901495, 30157460, 32234424]; benzo[e]pyrene [PMID 30157460]; bisphenol A [PMID 30903817, 31601247]; butanal [PMID 26079696]; caffeine [PMID 35688186]; cyclosporin A [PMID 20106945, 25562108, 27989131]; methapyrilene [PMID 30157460]; methotrexate [PMID 24449571]; nickel atom [PMID 24768652, 25583101]; nickel sulfate [PMID 16780908]; paracetamol [PMID 29067470, 29246445]; propanal [PMID 26079696]; protein kinase inhibitor [PMID 28003376]; silicon dioxide [PMID 25895662]; sodium arsenite [PMID 29301061]; titanium dioxide [PMID 21259345, 23557971, 27760801, 34973136]; triclosan [PMID 30510588]; valproic acid [PMID 29154799].